Candidate Homo sapiens genes, from OCR of the figure and alias matching: SLC2A1, HK2, G6PD, SLC1A5, LDHC, CHPT1, PKM, LDHB, LDHA

Caption: General metabolic features of cancer stem cells and mature cancer cells (non-CSCs). (A) Cancer stem cells tend to rely more on glycolysis for ATP synthesis, with overexpression of the glucose transporters GLUT1 and GLUT3, and increased expression of hexokinase 2 (HK2), 6-phosphofructo-2-kinase/fructose-2,6-biphosphatase (PFKFB), pyruvate kinase isozyme M2 (PKM2) and lactate dehydrogenase (LDH). Nucleotide biosynthesis is often increased in cancer stem cells owing to overexpression of glucose-6-phosphate dehydrogenase (G6PD) and amino acid synthesis. Glutamine uptake and metabolization to oxaloacetate, together with fatty acid oxidation, also appear to be important mechanisms in cancer stem cells. (B) In contrast, mature cancer cells tend to rely more on OXPHOS for adenosine triphosphate (ATP) production, leading to increased levels of reactive oxygen species (ROS); these cells show low levels of glycolysis and nucleotide synthesis, although this can vary. ASCT2, alanine, serine, cysteine-preferring transporter 2; CPT1, carnitine-dependent transporter 1; FAO, fatty acid oxidation; Glut, glucose transporter (GLUT1 or GLUT3); GOT, glutamate-oxaloacetate transaminase; PPP, pentose phosphate pathway; TCA, tricarboxylic acid.
Paper: Metabolic traits of cancer stem cells. Joana Peixoto, et al. Dis Model Mech. 2018 Aug 1;11(8):dmm033464. PMC6124552, F1
Pathway figure: General metabolic features of cancer stem cells and mature cancer cells (non-CSCs)
